Pathway figure: Schematic model demonstrates that circANKS1B regulates FOXM1/Slug pathway by serving as a sponge for the miR-149 in colorectal cancer metastasis
Paper: circANKS1B regulates FOXM1 expression and promotes cell migration and invasion by functioning as a sponge of the miR-149 in colorectal cancer. Dongzheng Li, et al. Onco Targets Ther. 2019;12:4065-4073. PMC6536817, F5
Automatic matches of the figure's words to Homo sapiens gene names (unchecked): SMAD1, SMAD4, SMAD6, FOXM1, SNAI2, SMAD5, SMAD2, SMAD3, SMAD7, SMAD9

Caption: The schematic model demonstrates that circANKS1B regulates FOXM1/Slug pathway by serving as a sponge for the miR-149 in colorectal cancer metastasis.
